Supt5 (MGI:MGI:1202400)
Organism: Mus musculus
Type: Gene Ontology causal activity model

Annotated activities:
- Supt5 has chromatin binding [direct assay: PMID 21670248]